Relations of Homo sapiens PRAMEF18 in Comparative Toxicogenomics Database, through Pathway Commons

PRAMEF18 is affected by Lactic Acid [PMID 30851411]; valproic acid [PMID 29154799].